Mlkl: innate immunity interactions
Curated in InnateDB. Organism: Mus musculus.

Complex of 4 interactors (physical association). anti bait coimmunoprecipitation, fibroblast, embryonic fibroblast cell line, PMID 27321907
Mlkl interacts with Irf8 (physical association; Mlkl dna). chromatin immunoprecipitation array, macrophage, ascites, PMID 21731497
Ripk3 interacts with Mlkl (physical association). coimmunoprecipitation, fibroblast, connective tissue, PMID 23612963; anti tag coimmunoprecipitation, PMID 22265413